Pathway figure: Genetic variants in PLCB4/PLCB1 as susceptibility loci for coronary artery aneurysm formation in Kawasaki disease in Han Chinese in Taiwan
Paper: Genetic variants in PLCB4/PLCB1 as susceptibility loci for coronary artery aneurysm formation in Kawasaki disease in Han Chinese in Taiwan. Ying-Ju Lin, et al. Sci Rep. 2015;5:14762. PMC4593004, F2
Text mining of the figure suggests these Homo sapiens genes: SLIT3, ROBO1, MAST2, EXOC2, HIVEP3, TRPM3, SOX17, NR5A2, KCNQ5, PSD3, CMTM8, RAB4A, PLCB4

Caption: IPA network analysis identified a single cluster of 35 genes that includes 26 associated genes discovered in this study. The lines between genes represent known interactions (solid lines represent direct interactions; dashed lines represent indirect interactions). Each gene is displayed using various shapes that represent the functional class of the gene product, as indicated in the legend.
